# protein-S-(1-hydroxy-2-oxopropyl)-L-cysteine hydrolase
KEGG reaction R11564

## Equation
Protein S-(1-hydroxy-2-oxopropyl)-L-cysteine + H2O <=> [Protein]-L-cysteine + Lactate

## Compounds
H2O (C00001, H2O)
Lactate (C01432, C3H6O3)
[Protein]-L-cysteine (C02743, C4H6N2O2SR2)
Protein S-(1-hydroxy-2-oxopropyl)-L-cysteine (C21468)

## Substrate-product pairs
[Protein]-L-cysteine / Protein S-(1-hydroxy-2-oxopropyl)-L-cysteine (RC00840)
Lactate / Protein S-(1-hydroxy-2-oxopropyl)-L-cysteine (RC03470)

## Enzymes
protein deglycase (EC 3.5.1.124)

## Cross-references
RHEA: 49559
